Kinetic measurements of one enzymatic reaction
Homo sapiens: glucuronosyltransferase (EC 2.4.1.17), UGT1A10 (Q9HAW8). Source: Functional characterization of wild-type and variant (T202I and M59I) human UDP-glucuronosyltransferase 1A10 (PMID 12695339).
  forward direction; tissue stomach; rate law Michaelis-Menten; recombinant; pH 7.5, 37 °C; concentration(UDPglucuronate) 0.001 M, Vmax/Km(4-(Trifluoromethyl)umbelliferone) 0.01377 ± 0.001417 l g^-1 s^-1, concentration(unknown compound) 0.1 mg/ml, Vmax 6.717e-08 ± 3.333e-09 mol s^-1 g^-1, concentration(4-(Trifluoromethyl)umbelliferone) 1.3e-06 to 5e-05 M, Km(4-(Trifluoromethyl)umbelliferone) 4.91e-06 ± 4e-07 M
  forward direction; tissue stomach
Macaca mulatta: glucuronosyltransferase (EC 2.4.1.17), Q95KM4. Source: Isolation and characterization of a UDP-glucuronosyltransferase (UGT1A01) cloned from female rhesus monkey (PMID 12051676).
  forward direction; tissue liver; rate law Michaelis-Menten; recombinant; pH 7.1, 37 °C; Vmax/Km(4-(Trifluoromethyl)umbelliferone) 0.0009833 l g^-1 s^-1, Km(4-(Trifluoromethyl)umbelliferone) 4.4e-05 ± 7e-06 M, concentration(unknown compound) 0.025 to 0.25 mg/ml, concentration(UDPglucuronate) 0.002 M, Vmax 4.333e-08 ± 3.767e-09 mol s^-1 g^-1

Reaction: UDPglucuronate + 4-(Trifluoromethyl)umbelliferone <-> UDP + 7-Hydroxy-4-trifluoromethylcoumarin glucuronide (SABIO-RK)